Disease: Baraitser-Winter syndrome
KEGG disease H02023
Category: Congenital malformation

Baraitser-Winter malformation syndrome (BWMS) is characterized by short stature, hypertelorism, bilateral ptosis, ocular coloboma, metopic ridging and agyria/pachygyria. Recently, it has been reported that BWMS is associated with missense mutations in one of the two cytoplasmic beta- and gamma- actin encoding genes ACTB and ACTG1.

[Genes]
  (BRWS1) ACTB (actin beta)
  (BRWS2) ACTG1 (actin gamma 1)

[Pathways]
  Cytoskeleton in muscle cells (hsa04820)
  Regulation of actin cytoskeleton (hsa04810)
  Focal adhesion (hsa04510)
  Cadherin signaling (hsa04519)

[Networks]
  Cytoskeleton in muscle cells (nt06539)
  Cytoskeleton in neurons (nt06541)
  Cadherin signaling (nt06549)

[Classification]
  Human diseases in ICD-11 classification > 20 Developmental anomalies > Multiple developmental anomalies or syndromes > LD2F  Syndromes with multiple structural anomalies, without predominant body system involvement
  Pathway-based classification of diseases > Cellular process > nt06539  Cytoskeleton in muscle cells
  Pathway-based classification of diseases > Cellular process > nt06541  Cytoskeleton in neurons
  Pathway-based classification of diseases > Cellular process > nt06549  Cadherin signaling

[Cross-references]
  ICD-11: LD2F.1Y
  MeSH: C565462
  OMIM: 243310 614583

[References]
  Verloes A et al. Baraitser-Winter cerebrofrontofacial syndrome: delineation of the spectrum in 42 cases. Eur J Hum Genet 23:292-301 (2015) doi:10.1038/ejhg.2014.95
